Pathway figure: Sorting of RSP proteins into DCV by retention and constitutive-like secretion
Paper: Trafficking of hormones and trophic factors to secretory and extracellular vesicles: a historical perspective and new hypothesis. Y. Peng Loh, et al. Extracell Vesicles Circ Nucl Acids. 2023 Nov 23;4(4). PMC10906782, F5
Candidate Homo sapiens genes, from OCR of the figure and alias matching: VAMP4, TRH, FURIN, CAPS, CADPS, CLTA, CLTB, CLTC, FOS, FOSB, JUN, JUNB, JUND

Caption: Sorting of RSP proteins into DCV by retention and constitutive-like secretion. RSP proteins can be packaged into DCVs by a “sorting-by-retention” mechanism: C-terminal disulfide bond is necessary for proTRH to remain in RSP vesicles (A); Non-RSP proteins in immature DCVs are removed by constitutive-like secretory pathways. AP-1 binds to the cytoplasmic tails of furin and M6PR and removes furin and M6PR from immature DCV via clathrin-mediated constitutive-like secretion (B). Golgi-localized, γ-ear containing ADP-ribosylation factor binding (GGA) mediates the removal of VAMP4 from immature DCVs (B); APS1 increases the activity of H-ATPase on DCVs to facilitate vesicle acidification. Rbcn3 promotes the translocation of CAPS1 to DCVs from the cytoplasm (C). proTRH: prothyrotropin-releasing hormone; M6PR: mannose-6-phosphate receptor; Rbcn3: rabconnectin 3; DCV: dense core vesicles; RSP: regulated secretory pathway
